UBE4A: innate immunity interactions
Curated in InnateDB. Organism: Homo sapiens.

- Complex of 11 interactors (physical association). anti tag coimmunoprecipitation, epithelial cell, embryonic kidney cell line, PMID 21903422